Alpha-linolenoyl-groups (cpd22363) in ModelSEED biochemistry

formula C18H29OR, charge 0; SMILES *C(=O)CCCCCCC/C=C\C/C=C\C/C=C\CC

Synonyms: (9Z,12Z,15Z)-octadecatrienoyl-containing glycerolipid; a [glycerolipid]-(9,12,15)-linolenate; a [glycerolipid]-(9,12,15)-linolenic acid; a [glycerolipid]-(9Z,12Z,15Z)-octadeca-9,12,15-trienoate; a [glycerolipid]-9Z,12Z,15Z-octadecatrienoic acid; a [glycerolipid]-alpha-linolenate

MetaCyc Alpha-linolenoyl-groups; ChEBI 90078

Formed in:
- O2 + Donor-H2 + Linoleoyl-groups <=> 2 H2O + Acceptor + Alpha-linolenoyl-groups (rxn25755, EC 1.14.19.-)
- O2 + 2 H+ + 2 FERROCYTOCHROME-B5 + Linoleoyl-groups <=> 2 H2O + Alpha-linolenoyl-groups + 2 FERRICYTOCHROME-B5 (rxn44091)
- O2 + 2 H+ + Linoleoyl-groups + 2 Reduced-ferredoxins <=> 2 H2O + Alpha-linolenoyl-groups + 2 Oxidized-ferredoxins (rxn48221)
- O2 + 2 H+ + Linoleoyl-groups + 2 Fe(II)-[cytochrome b5] <=> 2 H2O + Alpha-linolenoyl-groups + 2 Fe(III)-[cytochrome b5] (rxn52276)
- O2 + 2 H+ + Linoleoyl-groups + 2 reduced [2Fe-2S]-[ferredoxin] <=> 2 H2O + Alpha-linolenoyl-groups + 2 oxidized [2Fe-2S]-[ferredoxin] (rxn52277)
Consumed in:
- O2 + 2 H+ + Alpha-linolenoyl-groups + 2 FERROCYTOCHROME-B5 <=> 2 H2O + 2 FERRICYTOCHROME-B5 + Coniferonoyl-Lipid (rxn42179, EC 1.14.19.12)
- O2 + 2 H+ + Alpha-linolenoyl-groups + 2 FERROCYTOCHROME-B5 <=> 2 H2O + 2 FERRICYTOCHROME-B5 + CPD-17278 (rxn45396, EC 1.14.19.47)
- O2 + 2 H+ + Alpha-linolenoyl-groups + 2 Fe(II)-[cytochrome b5] <=> 2 H2O + Coniferonoyl-Lipid + 2 Fe(III)-[cytochrome b5] (rxn50746)
- O2 + 2 H+ + Alpha-linolenoyl-groups + 2 Fe(II)-[cytochrome b5] <=> 2 H2O + CPD-17278 + 2 Fe(III)-[cytochrome b5] (rxn52249)
- O2 + 2 H+ + Alpha-linolenoyl-groups + 2 Fe(II)-[cytochrome b5] <=> 2 H2O + CPD-17410 + 2 Fe(III)-[cytochrome b5] (rxn52268)
- H2O + Alpha-linolenoyl-groups <=> 2 H+ + Linolenate + RH (rxn57277)